AMP biosynthesis via salvage pathway in Microcystis aeruginosa (strain NIES-843 / IAM M-2473)

Class: Purine metabolism

Sub-pathway: AMP from adenine
Step 1 of 1: Adenine phosphoribosyltransferase, gene apt (MAE_40610), UniProt B0JR14, EC 2.4.2.7
  AMP + diphosphate = 5-phospho-alpha-D-ribose 1-diphosphate + adenine [RHEA:16609]
  Location: Cytoplasm
  Evidence for the pathway: by sequence model
